MNXR119686: reaction in the MetaNetX namespace

Reaction: pretenellin B + a reduced flavin + O2 = tenellin + an oxidized flavin + H2O
Not balanced or not checked.
Compounds:
- pretenellin B (MNXM1100464; metacycM:CPD-17123), C21H23NO4, charge 0, SMILES CCC(C)/C=C(C)/C=C/C(=O)C1=C(O)C(C2=CC=C(O)C=C2)=CNC1=O
- a reduced flavin (MNXM728238; chebi:62787), C12H11N4O2*, charge 0, SMILES [*]N1C2=CC(C)=C(C)C=C2NC2=C1NC(=O)NC2=O
- O2 (MNXM735438; chebi:15379), O2, charge 0, SMILES O=O
- tenellin (MNXM1368294; metacycM:CPD-17122), C21H22NO5, charge -1, SMILES CCC(C)/C=C(C)/C=C/C(=O)C1=C(O)C(C2=CC=C(O)C=C2)=CN([O-])C1=O
- an oxidized flavin (MNXM729100; chebi:60531), C12H8N4O2*, charge -1, SMILES [*]N1C2=CC(C)=C(C)C=C2N=C2C(=O)[N-]C(=O)N=C21
- H2O (WATER; mnx:WATER), H2O, charge 0, SMILES [H]O[H]
EC numbers: 1.14.14

The same reaction in each source database:
- MetaCyc RXN-15887: pretenellin B + a reduced [NADPH-hemoprotein reductase] + dioxygen => tenellin + an oxidized [NADPH-hemoprotein reductase] + H2O + H+
